Physovenine
KEGG compound C09232

Properties
Formula: C14H18N2O3
Exact mass: 262.1317
Mol weight: 262.30

Classification
Phytochemical compounds > Alkaloids > Alkaloids derived from tryptophan and anthranilic acid > Pyrroloindole alkaloids

Cross-references
CAS: 6091-05-0
PubChem: 11423
KNApSAcK: C00001758
NIKKAJI: J8.344E
